STAT5A/STAT5B complex
Organism: Homo sapiens
Complex Portal accession: CPX-6045
Assembly: Heterodimer

Signal transducer and transcription activator that mediates cellular responses to interleukins and other growth factors. It mediates the response to CSF2 (P04141).

Properties: Tyrosine phosphorylation enhances phosphor-Tyr:SH2 domain interactions and DNA-binding affinity.

Gene Ontology: DNA-binding transcription factor activity (GO:0003700); RNA polymerase II transcription regulatory region sequence-specific DNA binding (GO:0000977); positive regulation of transcription by RNA polymerase II (GO:0045944); RNA polymerase II transcription regulator complex (GO:0090575); receptor signaling pathway via JAK-STAT (GO:0007259)

Components:
1. STAT5A (Signal transducer and activator of transcription 5A, UniProt P42229), 1 copy
2. STAT5B (Signal transducer and activator of transcription 5B, UniProt P51692), 1 copy

Evidence: biological system reconstruction evidence based on inference from background scientific knowledge used in manual assertion (ECO:0005547)
References: PMID 24058793